pindolol
Type: synthetic organic, approved drug

Targets:
- 5-HT1A receptor [HTR1A] (antagonist; pKi 8.1; human; PMID 9550290)
- 5-HT2A receptor [HTR2A] (agonist, full agonist; pKi 5.0; human; PMID 15322733)
- 5-HT2A receptor [HTR2A] (antagonist; pKi 5.0; human; PMID 15322733)
- 5-HT2B receptor [HTR2B] (agonist, full agonist; pKi 5.7; human; PMID 15322733)
- 5-HT2B receptor [HTR2B] (antagonist; pKi 5.7; human; PMID 15322733)
- β1-adrenoceptor [ADRB1] (agonist, partial agonist; pEC50 8.5-9.1; human; PMID 20590599, 24608857, 24250787, 41485077, 41289653, 12761431)
- β1-adrenoceptor [ADRB1] (agonist, partial agonist, non-selective; pKi 8.5-9.3; human; PMID 15060759, 9131260, 14730417, 14645666, 20590599, 17804228, 24250787, 41485077, 41289653, 21870877)
- β1-adrenoceptor [ADRB1] (antagonist, partial agonist; pKi 8.6-9.7; human; PMID 15060759, 9131260, 14730417, 14645666, 20590599, 17804228, 24250787, 41485077, 41289653, 21870877)
- β2-adrenoceptor [ADRB2] (agonist, partial agonist, non-selective; pKi 8.3-9.5; human; PMID 9131260, 14730417, 20590599, 17804228, 41485077, 41289653, 21870877)
- β2-adrenoceptor [ADRB2] (agonist, partial agonist; pEC50 9.1-9.7; human; PMID 14645666, 20590599, 24608857, 41485077, 41289653)
- β2-adrenoceptor [ADRB2] (antagonist, partial agonist; pKi 8.6-9.5; human; PMID 9131260, 20590599, 41485077, 41289653, 21870877)
- β3-adrenoceptor [ADRB3] (agonist, partial agonist; pKi 7.1-8.0; human; PMID 7921620, 14730417, 21152092, 20590599, 21870877)
- β3-adrenoceptor [ADRB3] (agonist, partial agonist; pEC50 5.7-7.4; human; PMID 7921620, 20590599, 16129733)
- β3-adrenoceptor [ADRB3] (antagonist, partial agonist; pKi 7.1-8.0; human; PMID 9131260, 7921620, 14730417, 20590599)